2-S-cysteinyldopaquinone (cpd33549) in ModelSEED biochemistry

formula C12H14N2O6S, charge 0, mass 314.312; SMILES [NH3+][C@@H](CSC1=C(C[C@H]([NH3+])C(=O)[O-])C=CC(=O)C1=O)C(=O)[O-]; InChIKey WZVBMYNCJXSJII-BQBZGAKWSA-N

MetaCyc CPD-20261

Formed in:
- Dopaquinone + 2-S-cysteinyldopa <=> L-Dopa + 2-S-cysteinyldopaquinone (rxn42683)
Consumed in:
- 2-S-cysteinyldopaquinone => H2O + H+ + 8-[(2S)-2-amino-2-carboxylatoethyl]-5-hydroxy-2H-1,4-benzothiazine-3-carboxylate (rxn41266)